MNXR190480: 6-phospho-beta-glucosidase

Reaction: D-glucose 6-phosphate (MNXM1364111) + salicyl alcohol (MNXM1855) = salicin-6-phosphate (MNXM3356) + H2O (WATER)
Mass and charge balanced.
EC numbers: 3.2.1.86 (6-phospho-beta-glucosidase)

The same reaction in each source database:
- BiGG 6PHBG (6-phospho-beta-glucosidase): D-Glucose 6-phosphate + 2-(Hydroxymethyl)phenol = H2O H2O + Salicin 6-phosphate
- BiGG S6PG (Salicin 6 phosphate glucohydrolase): D-Glucose 6-phosphate + 2  Hydroxymethyl phenol C7H8O2 = H2O H2O + Salicin 6-phosphate
- ModelSEED rxn09992 (6-phospho-beta-glucosidase; 6PHBG): H2O + Salicin-6P = D-glucose-6-phosphate + Saligenin
- VMH 6PHBG: Water + Salicin 6-phosphate => 2-(Hydroxymethyl)phenol + D-Glucose 6-phosphate
